Organism: Homo sapiens
Source: OmniPath curated transcription factor targets

Targets, with the resources that list them (1):
- TNFRSF11A (TNF receptor superfamily member 11a): SIGNOR; PMID 24550297

Transcription factor: CNOT3 (CCR4-NOT transcription complex subunit 3)
